Organism: Homo sapiens
Source: UniProt location, location

Members (108):
- ABCD1, ABCG2, ABHD6, ACAD11, AFG1L, AIFM2, ALPL, ANTKMT, ATG9A, ATP5MC1, ATP5MC2, ATP5MC3, ATP5MGL, ATP5MJ, ATP5MK, ATPSCKMT, BCL2L13, BCL2L2, BECN1, BID, BIK, BLTP1, BLTP2, BNIP1, BOK, C19orf12, CANX, CCDC90B, CEBPZOS, COQ8A, COQ8B, COX10, CYP27B1, CYP27C1, DARS2, DEGS1, FAM162A, FKBP8, FLVCR1, FLVCR2, GPER1, GRAMD4, HIGD1A, HIGD2A, HKDC1, HSD3B1, HSD3B2, HTRA2, IFI27, IFI27L2
- IRGM, KIF28P, MAP1LC3B, MAPK8IP1, MT-ATP8, NAT8L, NEU4, NGRN, NRP1, PLA2G4B, PLA2G4C, PLAAT3, PLEKHN1, PLN, PLSCR3, PNPLA8, PRKCA, RAB11FIP5, RAB7A, RARS2, RCC1L, REEP1, RHBDD1, RNF144B, RNF5, SERAC1, SFXN3, SLC22A3, SLC22A4, SLC25A15, SLC25A19, SLC25A2, SLC25A44, SLC27A3, SLC29A3, SLC30A9, SLC9B2, SMCP, SMIM30, SORD, STARD13, STX17, TAFAZZIN, TIMM21, TIMMDC1, TMCO1, TMEM126B, TMEM135, TMEM14A, TMEM14C
- TMX1, TMX2, TRAK1, TSPO, TUG1, UBIAD1, VRK2, ZDHHC8

Category: Mitochondrion membrane